Curated chemical-gene interactions, Comparative Toxicogenomics Database
Organism: Homo sapiens

The compound results in increased activity of protein:
- CASP3, CAT (PMID 28993239)

The compound results in decreased expression of mRNA:
- CAT, SOD1 (PMID 28993239)

The compound results in increased expression of mRNA:
- NOX4 (PMID 28993239)

The compound results in increased expression of protein:
- NOX4 (PMID 28993239)

The compound results in decreased expression of protein:
- PCNA (PMID 28993239)

Interactions in context:
- 6-hydroxy-2,5,7,8-tetramethylchroman-2-carboxylic acid inhibits the reaction [the compound results in increased activity of CASP3 protein] (PMID 28993239)
- Acetylcysteine inhibits the reaction [the compound results in increased activity of CASP3 protein] (PMID 28993239)
- NOX4 protein affects the reaction [the compound results in increased activity of CASP3 protein] (PMID 28993239)
- NOX4 protein affects the reaction [the compound results in decreased expression of PCNA protein] (PMID 28993239)

Effects on cell and tissue processes:
- the compound results in increased apoptotic process, in Thyroid Epithelial Cells, Cell Line, Tumor (PMID 28993239)
- the compound results in increased apoptotic process, in Thyroid Gland, Cell Line, Tumor (PMID 28993239)
- [the compound results in increased apoptotic process] which results in increased activity of CASP3 protein, in Thyroid Epithelial Cells, Cell Line, Tumor (PMID 28993239)
- [the compound results in increased apoptotic process] which results in increased activity of CASP3 protein, in Thyroid Gland, Cell Line, Tumor (PMID 28993239)
- NOX4 protein affects the reaction [the compound results in increased apoptotic process], in Thyroid Epithelial Cells, Cell Line, Tumor (PMID 28993239)
- NOX4 protein affects the reaction [[the compound results in increased apoptotic process] which results in increased activity of CASP3 protein], in Thyroid Epithelial Cells, Cell Line, Tumor (PMID 28993239)
- 6-hydroxy-2,5,7,8-tetramethylchroman-2-carboxylic acid inhibits the reaction [the compound results in decreased cellular metabolic process], in Thyroid Epithelial Cells, Cell Line, Tumor (PMID 28993239)
- 6-hydroxy-2,5,7,8-tetramethylchroman-2-carboxylic acid inhibits the reaction [the compound results in decreased cellular metabolic process], in Thyroid Gland, Cell Line, Tumor (PMID 28993239)
- the compound results in decreased cellular metabolic process, in Thyroid Epithelial Cells, Cell Line, Tumor (PMID 28993239)
- the compound results in decreased cellular metabolic process, in Thyroid Gland, Cell Line, Tumor (PMID 28993239)
- [the compound results in decreased cellular metabolic process] which results in decreased expression of PCNA protein, in Thyroid Epithelial Cells, Cell Line, Tumor (PMID 28993239)
- [the compound results in decreased cellular metabolic process] which results in decreased expression of PCNA protein, in Thyroid Gland, Cell Line, Tumor (PMID 28993239)
- Acetylcysteine inhibits the reaction [the compound results in decreased cellular metabolic process], in Thyroid Epithelial Cells, Cell Line, Tumor (PMID 28993239)
- Acetylcysteine inhibits the reaction [the compound results in decreased cellular metabolic process], in Thyroid Gland, Cell Line, Tumor (PMID 28993239)
- NOX4 protein affects the reaction [the compound results in decreased cellular metabolic process], in Thyroid Epithelial Cells, Cell Line, Tumor (PMID 28993239)
- NOX4 protein affects the reaction [[the compound results in decreased cellular metabolic process] which results in decreased expression of PCNA protein], in Thyroid Epithelial Cells, Cell Line, Tumor (PMID 28993239)
- 6-hydroxy-2,5,7,8-tetramethylchroman-2-carboxylic acid inhibits the reaction [[the compound results in increased detection of oxidative stress] which results in increased abundance of Reactive Oxygen Species], in Thyroid Epithelial Cells, Cell Line, Tumor, Intracellular Space (PMID 28993239)
- 6-hydroxy-2,5,7,8-tetramethylchroman-2-carboxylic acid inhibits the reaction [[the compound results in increased detection of oxidative stress] which results in increased abundance of Reactive Oxygen Species], in Thyroid Gland, Cell Line, Tumor, Intracellular Space (PMID 28993239)
- the compound results in increased detection of oxidative stress, in Thyroid Epithelial Cells, Cell Line, Tumor (PMID 28993239)
- the compound results in increased detection of oxidative stress, in Thyroid Gland, Cell Line, Tumor (PMID 28993239)
- [the compound results in increased detection of oxidative stress] which results in increased abundance of Reactive Oxygen Species, in Thyroid Epithelial Cells, Cell Line, Tumor, Intracellular Space (PMID 28993239)
- [the compound results in increased detection of oxidative stress] which results in increased abundance of Reactive Oxygen Species, in Thyroid Gland, Cell Line, Tumor, Intracellular Space (PMID 28993239)
- [the compound results in increased detection of oxidative stress] which results in increased abundance of Superoxides, in Thyroid Gland, Cell Line, Tumor, Mitochondria (PMID 28993239)
- Acetylcysteine inhibits the reaction [[the compound results in increased detection of oxidative stress] which results in increased abundance of Reactive Oxygen Species], in Thyroid Epithelial Cells, Cell Line, Tumor, Intracellular Space (PMID 28993239)
- Acetylcysteine inhibits the reaction [[the compound results in increased detection of oxidative stress] which results in increased abundance of Reactive Oxygen Species], in Thyroid Gland, Cell Line, Tumor, Intracellular Space (PMID 28993239)
- diphenyleneiodonium inhibits the reaction [[the compound results in increased detection of oxidative stress] which results in increased abundance of Reactive Oxygen Species], in Thyroid Epithelial Cells, Cell Line, Tumor, Intracellular Space (PMID 28993239)
- NOX4 protein affects the reaction [[the compound results in increased detection of oxidative stress] which results in increased abundance of Reactive Oxygen Species], in Thyroid Epithelial Cells, Cell Line, Tumor, Intracellular Space (PMID 28993239)
- the compound results in decreased superoxide dismutase activity, in Thyroid Epithelial Cells, Cell Line, Tumor (PMID 28993239)
- the compound results in decreased superoxide dismutase activity, in Thyroid Gland, Cell Line, Tumor (PMID 28993239)

Compound: 6-iodo-5-hydroxy-eicosatrienoic acid, delta-lactone (MeSH C026915)
